NAD(+) kinase (UTR1, YJR049C, UniProt P21373); also called Unknown transcript 1 protein

Organism: Saccharomyces cerevisiae S288C
EC: 2.7.1.23
General function: Involved in NAD+ kinase activity
Specific function: Specifically phosphorylates NAD in the presence of ATP, dATP, or CTP as phosphoryl donors

Pathways:
Nicotinate and nicotinamide metabolism (ec00760)

Reactions:
Adenosine triphosphate + NAD => NADP + hydron + ADP
NADH + Adenosine triphosphate <=> NADPH + hydron + ADP

Metabolites:
Adenosine triphosphate; NAD; NADH; NAD(+); NADPH; NADP; hydron; ADP

Gene Ontology:
Function: catalytic activity; transferase activity; transferase activity, transferring phosphorus-containing groups; kinase activity; NAD+ kinase activity
Process: metabolic process

References:
PMID 11425472, PMID 2158927, PMID 7975898, PMID 8641269, PMID 14562106, PMID 17287358, PMID 17563356, PMID 18407956